Reaction: ATP + Ethylamine + (R)-Pantoate <-> Diphosphate + AMP + Pantoylethylamine (SABIO-RK)

Mycobacterium tuberculosis: pantoate---beta-alanine ligase (EC 6.3.2.1), panC (P9WIL5). Source: Steady-State and Pre-Steady-State Kinetic Analysis of Mycobacterium tuberculosis Pantothenate Synthetase (PMID 11669627).
  - ATP + (R)-Pantoate + Ethylamine => AMP + Diphosphate + Pantoylethylamine; rate law Ping Pong Bi Bi; recombinant; pH 7.8, 25 °C; concentration(ATP) 0.01 M, concentration((R)-Pantoate) 0.005 M, Km(Ethylamine) 0.093 ± 0.04 M, kcat/Km(Ethylamine) 0.27 M^-1 s^-1, kcat 0.025 ± 0.0005 s^-1